Organism: Burkholderia pseudomallei (strain 1106a)

Member: Phosphate acyltransferase, gene plsX (BURPS1106A_2854), UniProt A3NXN0, EC 2.3.1.274
  a fatty acyl-[ACP] + phosphate = an acyl phosphate + holo-[ACP] [RHEA:42292]
  Location: Cytoplasm
  Function: Catalyzes the reversible formation of acyl-phosphate (acyl-PO(4)) from acyl-[acyl-carrier-protein] (acyl-ACP). This enzyme utilizes acyl-ACP as fatty acyl donor, but not acyl-CoA.
  Evidence for the pathway: by sequence model

Pathway: phospholipid metabolism (lipid metabolism) in Burkholderia pseudomallei (strain 1106a).
